# hormone-sensitive lipase
EC 3.1.1.79
Class: Hydrolases > Acting on ester bonds > Carboxylic-ester hydrolases
Systematic name: diacylglycerol acylhydrolase
Also called: HSL

[Reaction]
* (1) diacylglycerol + H2O = monoacylglycerol + a carboxylate
* (2) triacylglycerol + H2O = diacylglycerol + a carboxylate
* (3) monoacylglycerol + H2O = glycerol + a carboxylate

[Reactions in KEGG]
* Diacylglycerol + H2O <=> 1-Acylglycerol + Carboxylate (R05209)
* Triacylglycerol + H2O <=> Diacylglycerol + Carboxylate (R01369)
* 1-Acylglycerol + H2O <=> Glycerol + Carboxylate (R07293)

[Substrates]
* diacylglycerol; H2O; triacylglycerol; monoacylglycerol

[Products]
* monoacylglycerol; carboxylate; diacylglycerol; glycerol

[Comment]
* This enzyme is a serine hydrolase. Compared with other lipases, hormone-sensitive lipase has a uniquely broad substrate specificity. It hydrolyses all acylglycerols (triacylglycerol, diacylglycerol and monoacylglycerol) [2,3,4] as well as cholesteryl esters [2,4], steroid fatty acid esters [5], retinyl esters [6] and p-nitrophenyl esters [4,7]. It exhibits a preference for the 1- or 3-ester bond of its acylglycerol substrate compared with the 2-ester bond [8]. The enzyme shows little preference for the fatty acids in the triacylglycerol, although there is some increase in activity with decreasing chain length. The enzyme activity is increased in response to hormones that elevate intracellular levels of cAMP.

[Orthologs]
* hormone-sensitive lipase (LIPE, HSL, K07188): human LIPE

[History]
* EC 3.1.1.79 created 2004

[References]
* Holm C et al. Molecular mechanisms regulating hormone-sensitive lipase and lipolysis. Annu Rev Nutr 20:365-93 (2000) PMID:10940339
* Fredrikson G et al. Hormone-sensitive lipase of rat adipose tissue. Purification and some properties. J Biol Chem 256:6311-20 (1981) PMID:7240206
* VAUGHAN M et al. HORMONE-SENSITIVE LIPASE AND MONOGLYCERIDE LIPASE  ACTIVITIES IN ADIPOSE TISSUE. J Biol Chem 239:401-9 (1964) PMID:14169138
* Osterlund T et al. Domain-structure analysis of recombinant rat hormone-sensitive lipase. Biochem J 319 ( Pt 2):411-20 (1996) PMID:8912675
* Lee FT et al. Hormone-sensitive lipase is involved in the hydrolysis of lipoidal derivatives of estrogens and other steroid hormones. Biochim Biophys Acta 963:258-64 (1988) PMID:3196730
* Wei S et al. Retinyl ester hydrolysis and retinol efflux from BFC-1beta adipocytes. J Biol Chem 272:14159-65 (1997) PMID:9162045
* Tsujita T et al. p-nitrophenyl butyrate hydrolyzing activity of hormone-sensitive lipase from bovine adipose tissue. J Lipid Res 30:997-1004 (1989) PMID:2794798
* Yeaman SJ. Hormone-sensitive lipase--new roles for an old enzyme. Biochem J 379:11-22 (2004) PMID:14725507
